Curated chemical-gene interactions, Comparative Toxicogenomics Database
Organism: organism not stated

Effects on cell and tissue processes:
- the compound results in increased nitric oxide biosynthetic process, in Lung, Epithelial Cells (PMID 20718637)

Compound: Asbestos, Amosite (MeSH D017639)
